Organism: Oenococcus oeni PSU-1
Source: RegPrecise 3
Regulator type: RNA regulatory element
Size: 1 genes in 1 operons
Method: comparative genomics reconstruction; positions are relative to the first gene's start codon

Regulated operons:
Operon metK
  Element: ACCTATTCAGAGCGT... at -144 (score 32.4)
  metK (OEOE_0838): S-adenosylmethionine synthetase (EC 2.5.1.6)

Regulon: SAM regulon
Biological process: Methionine biosynthesis
Effector: S-adenosylmethionine
Regulator family: RF00162
Regulog: SAM - Lactobacillaceae
